Reaction: Citrl-diaminoethane + CO2 = Citryl-L2,3-diamino-propionic acid
Not balanced or not checked.

The same reaction in each source database:
- BiGG: CO2 CO2 + Citrl-diaminoethane = Citryl-L2,3-diamino-propionic acid

Names: Citryl-L2,3-diamino-propionic acid decarboxylase

Source identifiers: BiGG CITDAPPD
MetaNetX MNXR155291
